Ccdc183 mouse PMID:37882665
Organism: Mus musculus
Type: Gene Ontology causal activity model
Gene products: Ccdc183

Activities:
1. activity of Ccdc183 [direct assay: PMID 37882665]
   occurs in: testis [PMID 37882665]

2. activity of Ccdc183 [mutant phenotype: PMID 37882665]
   is causally upstream of or within single fertilization [mutant phenotype: PMID 37882665]

3. activity of Ccdc183 [mutant phenotype: PMID 37882665]
   is causally upstream of or within spermatogenesis [mutant phenotype: PMID 37882665]

4. activity of Ccdc183 [mutant phenotype: PMID 37882665]
   is causally upstream of or within spermatid development [mutant phenotype: PMID 37882665]

5. activity of Ccdc183 [mutant phenotype: PMID 37882665]
   is causally upstream of or within step 6 (microtubule cytoskeleton organization) [mutant phenotype: PMID 37882665]

6. microtubule cytoskeleton organization
   occurs in: axoneme [PMID 37882665]
   part of: spermatid development [PMID 37882665]

7. activity of Ccdc183 [mutant phenotype: PMID 37882665]
   is causally upstream of or within step 8 (centriole assembly) [mutant phenotype: PMID 37882665]

8. centriole assembly
   part of: spermatid development [PMID 37882665]

9. activity of Ccdc183 [mutant phenotype: PMID 37882665]
   is causally upstream of or within step 10 (cytoplasm organization) [mutant phenotype: PMID 37882665]

10. cytoplasm organization
   occurs in: sperm flagellum [PMID 37882665]
   part of: spermatid development [PMID 37882665]

11. activity of Ccdc183 [mutant phenotype: PMID 37882665]
   is causally upstream of or within sperm flagellum assembly [mutant phenotype: PMID 37882665]

12. activity of Ccdc183 [mutant phenotype: PMID 37882665]
   is causally upstream of or within step 13 (manchette assembly) [mutant phenotype: PMID 37882665]

13. manchette assembly
   occurs in: spermatid [PMID 37882665]